Reaction: a [methyl-Co(III) methoxylated-aromatic-compound-specific corrinoid protein] + benzene-1,2,4-triol = a [Co(I) methoxylated-aromatic-compound-specific corrinoid protein] + H(+) + 2-methoxyhydroquinone
Mass and charge balanced.
Compounds:
- a [methyl-Co(III) methoxylated-aromatic-compound-specific corrinoid protein] (MNXM1561000; metacycM:Methyl-MtoC-Proteins), C55H82CoN14O9*2, charge 1, SMILES [*]N[C@@H](CC1=CNC=[N+]1[Co-3]123(C)N4C5=C(C)C6=[N+]1C(=CC1=[N+]2C(=C(C)C2=[N+]3[C@@](C)([C@H]4[C@H](CC(N)=O)[C@@]5(C)CCC(=O)NC[C@@H](C)O)[C@@](C)(CC(N)=O)[C@@H]2CCC(N)=O)[C@@](C)(CC(N)=O)[C@@H]1CCC(N)=O)C(C)(C)[C@@H]6CCC(N)=O)C([*])=O
- benzene-1,2,4-triol (MNXM722; chebi:16971), C6H6O3, charge 0, SMILES OC1=CC=C(O)C(O)=C1
- a [Co(I) methoxylated-aromatic-compound-specific corrinoid protein] (MNXM1562799; metacycM:Co1-MtoC-Proteins), C54H79CoN14O9*2, charge 0, SMILES [*]N[C@@H](CC1=CNC=[N+]1[Co-4]123N4C5=C(C)C6=[N+]1C(=CC1=[N+]2C(=C(C)C2=[N+]3[C@@](C)([C@H]4[C@H](CC(N)=O)[C@@]5(C)CCC(=O)NC[C@@H](C)O)[C@@](C)(CC(N)=O)[C@@H]2CCC(N)=O)[C@@](C)(CC(N)=O)[C@@H]1CCC(N)=O)C(C)(C)[C@@H]6CCC(N)=O)C([*])=O
- H(+) (MNXM1; mnx:PROTON), H, charge 1, SMILES [H+]
- 2-methoxyhydroquinone (MNXM818887; chebi:176649), C7H8O3, charge 0, SMILES COC1=C(O)C=CC(O)=C1

The same reaction in each source database:
- MetaCyc: 2-methoxyhydroquinone + a [Co(I) methoxylated-aromatic-compound-specific corrinoid protein] + H+ => hydroxyquinol + a [methyl-Co(III) methoxylated-aromatic-compound-specific corrinoid protein]

Names: methoxylated aromatic compound--corrinoid protein Co-methyltransferase
EC numbers: 2.1.1.382 (methoxylated aromatic compound--corrinoid protein Co-methyltransferase)
Source identifiers: MetaCyc RXN-22568
MetaNetX MNXR199392
